A compound

[Properties]
- Formula: C11H8N2O3S2
- Exact mass: 279.9976
- Mol weight: 280.33

[Reactions]
- ATP + this compound + CoA <=> AMP + Diphosphate + L-Firefly luciferyl-CoA (R11926, EC 6.2.1.52)

The compound described above: L-Firefly luciferin
KEGG compound C21771
Also called: (R)-4,5-Dihydro-2-(6-hydroxy-1,3-benzothiazol-2-yl)thiazole-4-carboxylate

[Cross-references]
- PubChem: 354264360
